# MYF6 (myogenic factor 6)

Organism: Homo sapiens
Source: TRRUST v2
Content: regulatory links found by sentence-based text mining and checked by hand

Targets, direction not stated (1):
- ACACB (acetyl-CoA carboxylase beta): PMID 11076940
